Causal activity model. Organism: Homo sapiens.

1. L-ornithine transmembrane transporter activity, enabled by SLC7A1 [GO_REF:0000024]
   L-ornithinium(1+) (located in extracellular region) => L-ornithinium(1+) (located in cytosol) [GO_REF:0000024]
   occurs in: plasma membrane [PMID 28112518]
   part of: L-ornithine transmembrane transport [GO_REF:0000024]

Gene products: SLC7A1

Model: SLC7A1a transporter for L-ornithine (Human)